Relations of Homo sapiens MRPS31 in Comparative Toxicogenomics Database, through Pathway Commons

MRPS31 is affected by 2-methylcholine [PMID 21179406]; Arsenic [PMID 25304211]; Bisphenol B [PMID 34186270]; Lactic Acid [PMID 30851411]; N(alpha)-methyl-L-tryptophan [PMID 31054353]; aristolochic acid A [PMID 33212167]; atrazine [PMID 22378314, 31315571]; benzo[a]pyrene diol epoxide I [PMID 19150397, 20018196]; butan-1-ol [PMID 29432896]; copper(II) sulfate [PMID 19549813]; deoxynivalenol [PMID 31863870, 35307453]; dicrotophos [PMID 28302478]; doxorubicin [PMID 29803840]; haloperidol [PMID 34122009]; ivermectin [PMID 32959892]; ketoconazole [PMID 36621641]; leflunomide [PMID 28988120, 29427785]; lipopolysaccharide [PMID 31059760]; nickel atom [PMID 23195993]; paracetamol [PMID 21420995, 31059760, 33387578]; quercetin [PMID 21632981]; ribonucleotide; testosterone enanthate [PMID 17440010]; tunicamycin [PMID 22378314]; valproic acid [PMID 25979313, 29154799].